Pathway figure: Evolution and function of red pigmentation in land plants
Paper: Evolution and function of red pigmentation in land plants. Kevin M Davies, et al. Ann Bot. 2022 Nov 1;130(5):613-636. PMC9670752, F3

Caption: Schematic of the phenylpropanoid pathway leading to red flavonoid pigments and the occurrence of biosynthetic enzymes in different land plant lineages. A coloured circle next to an enzyme step indicates that that activity is present in the corresponding plant lineage (indicated by the colour key). A white circle with a grey outline indicates that it is not present in that lineage. A grey circle with a grey outline indicates that there is some support for the presence of the enzyme, from either sequence analysis or presence of the biosynthetic product, but that definitive evidence is lacking. With regard to proposed biosynthetic branches: the biosynthetic route to sphagnorubins is unknown but may be via 3-deoxyanthocyanidins; the biosynthetic route to auronidins is only partly characterized and, although auronidin 4-O-neohesperidoside can be present at relatively low amounts, auronidins principally accumulate as cell wall-bound aglycones. Enzyme abbreviations are: PAL, phenylalanine ammonia-lyase; C4H, cinnamate 4-hydroxylase; 4CL, 4-coumarate:CoA ligase; CHS, chalcone synthase; CHI, chalcone isomerase; CHIL, chalcone isomerase-like; F3H, flavanone 3-hydroxylase; DFR, dihydroflavonol 4-reductase; FNR, flavanone reductase; ANS, anthocyanidin synthase; FGTs, flavonoid O-glycosyltransferases; F3GT, flavonoid 3-O-glucosyltransferase; F5GT, flavonoid 5-O-glucosyltransferase; AUS, aureusidin synthase; FNS, flavone synthase; FLS, flavonol synthase; F3ʹH, flavonoid 3ʹ-hydroxylase; F3ʹ5 ʹH, flavonoid 3ʹ,5ʹ-hydroxylase.
